The c-di-GMP mediated regulatory pathway that governs SMs biosynthesis in Streptomycesghanaensis
Secondary nucleotide messenger c-di-GMP exerts a global control on natural product biosynthesis in streptomycetes. Roman Makitrynskyy, et al. Nucleic Acids Res. 2020 Feb 20;48(3):1583-1598. PMC7026642, F6

A model of the c-di-GMP mediated regulatory pathway that governs SMs biosynthesis in Streptomycesghanaensis.
